Text mining of the figure suggests these Homo sapiens genes: TSC1, TSC2, PTEN, PDK1, RHEB

Caption: Simplified outline of Insulin and AA/TOR signaling pathways. ILPs bind membrane Insulin receptor and activate Insulin pathway by series of protein phosphorylations to activate Akt/PKB. Akt phosphorylates FOXO, sequestrates it from the nucleus and allows cell cycle progression. Akt also activates TOR signaling pathway by inhibition of its repressors TSC 1/2 and PRAS40. Nutritional input in a form of AAs regulates TOR pathway through small Rag GTPases. Activated TOR kinase phosphorylates effector proteins such as 4EBP and S6K and thus stimulates protein synthesis, ribosome biogenesis and cell growth. Insulin factors are shown in yellow and TOR-pathway components in blue.
Paper: Nutritional Control of Insect Reproduction. Vlastimil Smykal, et al. Curr Opin Insect Sci. ;11:31-38. PMC4669899, F2
Pathway figure: Simplified outline of Insulin and AA/TOR signaling pathways
